Protein: RBBP5 (RB binding protein 5, histone lysine methyltransferase complex subunit)
Species: Homo sapiens
Database: PhosphoSitePlus regulatory sites
Protein type: Transcription, coactivator/corepressor
UniProt: Q15291

Modified sites with a known effect (1):
- S350 phosphorylation: VEYEEREsEFDIEDE | function: molecular association, regulation | protein binding: ASH2L (induced) | note: increases the catalytic activity of MLL3 | PMID 25593305
